MNXR163237: UDP-sugar hydrolase (Synechococcus elongatus 7942)

Reaction: 2,3-Bis(3-hydroxyhexadecanoyl)-beta-D-glucosaminyl 1-phosphate + UMP = UDP-2,3-bis(3-hydroxyhexadecanoyl)glucosamine + H2O
Not balanced or not checked.
Compounds:
- 2,3-Bis(3-hydroxyhexadecanoyl)-beta-D-glucosaminyl 1-phosphate (MNXM1093297; biggM:lipidX2)
- UMP (MNXM1104823; chebi:57865), C9H11N2O9P, charge -2, SMILES O=C1C=CN([C@@H]2O[C@H](COP(=O)([O-])[O-])[C@@H](O)[C@H]2O)C(=O)N1
- UDP-2,3-bis(3-hydroxyhexadecanoyl)glucosamine (MNXM1094334; biggM:u23ga2)
- H2O (WATER; mnx:WATER), H2O, charge 0, SMILES [H]O[H]

The same reaction in each source database:
- BiGG USHD2 (UDP-sugar hydrolase (Synechococcus elongatus 7942)): 2 H+ + UMP C9H11N2O9P + 2,3-Bis(3-hydroxyhexadecanoyl)-beta-D-glucosaminyl 1-phosphate = H2O H2O + UDP-2,3-bis(3-hydroxyhexadecanoyl)glucosamine
